Organoselenium Compounds
Rattus norvegicus, Comparative Toxicogenomics Database, MeSH D016566

Organoselenium Compounds analog results in increased phosphorylation of protein:
- Mapk1, Mapk3 (PMID 22001386)

Organoselenium Compounds results in increased activity of protein:
- Mapk1, Mapk3 (PMID 21960664)

Interactions in context:
- Organoselenium Compounds inhibits the reaction [Lipopolysaccharides results in increased phosphorylation of and results in increased activity of AKT1 protein] (PMID 18538761)
- Organoselenium Compounds inhibits the reaction [Streptozocin results in increased expression of BAX protein] (PMID 25301743)
- Organoselenium Compounds inhibits the reaction [Streptozocin results in decreased expression of BCL2 protein] (PMID 25301743)
- Organoselenium Compounds inhibits the reaction [Streptozocin results in increased expression of CDKN1A protein] (PMID 25301743)
- Organoselenium Compounds inhibits the reaction [Streptozocin results in increased expression of FN1 protein] (PMID 25301743)
- Organoselenium Compounds inhibits the reaction [Lipopolysaccharides results in increased expression of IL1B mRNA] (PMID 18538761)
- Organoselenium Compounds inhibits the reaction [Lipopolysaccharides results in increased expression of NOS2 mRNA] (PMID 18538761)
- Organoselenium Compounds inhibits the reaction [Lipopolysaccharides results in increased expression of PTGS2 mRNA] (PMID 18538761)
- Organoselenium Compounds inhibits the reaction [Lipopolysaccharides results in increased activity of RELA protein] (PMID 18538761)
- Organoselenium Compounds inhibits the reaction [Streptozocin results in decreased expression of SIRT1 protein] (PMID 25301743)
- Organoselenium Compounds inhibits the reaction [Lipopolysaccharides results in increased expression of TNF mRNA] (PMID 18538761)
- Organoselenium Compounds inhibits the reaction [Lipopolysaccharides results in increased expression of TNF protein] (PMID 18538761)

Effects on cell and tissue processes:
- Organoselenium Compounds results in increased cell death, in Brain, Cell Line, Tumor (PMID 24905917)
- Organoselenium Compounds inhibits the reaction [Streptozocin results in increased positive regulation of apoptotic process], in Kidney (PMID 25301743)
